Reaction catalysed:
- [heparosan](n) = [acharan](n)
Rhea reactions: [heparosan](n) = [acharan](n) (RHEA:45568)

This is EC 5.1.3.36, heparosan-glucuronate 5-epimerase.
Class: Isomerases (EC 5.-.-.-) > Racemases and epimerases (EC 5.1.-.-) > Acting on carbohydrates and derivatives (EC 5.1.3.-)
Comments:
- The enzyme, characterized from the giant African snail Achatina fulica, participates in the biosynthetic pathway of acharan sulfate.
- Unlike EC 5.1.3.17, it shows no activity with D-glucuronate residues in heparosan-N-sulfate.
